Chorismate biosynthesis in Salmonella paratyphi A (strain AKU_12601)

Class: Metabolic intermediate biosynthesis

Sub-pathway: chorismate from D-erythrose 4-phosphate and phosphoenolpyruvate
Step 2 of 7: 3-dehydroquinate synthase, gene aroB (SSPA3127), UniProt B5BH29, EC 4.2.3.4
  7-phospho-2-dehydro-3-deoxy-D-arabino-heptonate = 3-dehydroquinate + phosphate [RHEA:21968]
  Cofactors: Co(2+), Zn(2+), NAD(+)
  Location: Cytoplasm
  Evidence for the pathway: by sequence model
Step 4 of 7: Shikimate dehydrogenase (NADP(+)), gene aroE (SSPA3047), UniProt B5BGU8, EC 1.1.1.25
  shikimate + NADP(+) = 3-dehydroshikimate + NADPH + H(+) [RHEA:17737]
  Evidence for the pathway: by sequence model
Step 5 of 7: Shikimate kinase 1, gene aroK (SSPA3128), UniProt B5BH30, EC 2.7.1.71
  shikimate + ATP = 3-phosphoshikimate + ADP + H(+) [RHEA:13121]
  Cofactors: Mg(2+)
  Location: Cytoplasm
  Function: Catalyzes the specific phosphorylation of the 3-hydroxyl group of shikimic acid using ATP as a cosubstrate.
  Evidence for the pathway: by sequence model
Step 5 of 7: Shikimate kinase 2, gene aroL (SSPA2178), UniProt B5BDE5, EC 2.7.1.71
  shikimate + ATP = 3-phosphoshikimate + ADP + H(+) [RHEA:13121]
  Cofactors: Mg(2+)
  Location: Cytoplasm
  Evidence for the pathway: by sequence model
Step 6 of 7: 3-phosphoshikimate 1-carboxyvinyltransferase, gene aroA (SSPA1692), UniProt B5BBP9, EC 2.5.1.19
  3-phosphoshikimate + phosphoenolpyruvate => 5-O-(1-carboxyvinyl)-3-phosphoshikimate + phosphate [RHEA:21256]
  Location: Cytoplasm
  Function: Catalyzes the transfer of the enolpyruvyl moiety of phosphoenolpyruvate (PEP) to the 5-hydroxyl of shikimate-3-phosphate (S3P) to produce enolpyruvyl shikimate-3-phosphate and inorganic phosphate.
  Evidence for the pathway: by sequence model
Step 7 of 7: Chorismate synthase, gene aroC (SSPA0444), UniProt B5BBA5, EC 4.2.3.5
  5-O-(1-carboxyvinyl)-3-phosphoshikimate = chorismate + phosphate [RHEA:21020]
  Cofactors: FMNH2
  Function: Catalyzes the anti-1,4-elimination of the C-3 phosphate and the C-6 proR hydrogen from 5-enolpyruvylshikimate-3-phosphate (EPSP) to yield chorismate, which is the branch point compound that serves as the starting substrate for the three terminal pathways of aromatic amino acid biosynthesis. This reaction introduces a second double bond into the aromatic ring system.
  Evidence for the pathway: by sequence model
